Organism: Homo sapiens
Source: DisGeNet, disease

Members (21):
1. BAP1, EGLN1, EGLN2, EPAS1, FH, GDNF, KIF1B, KMT2D, MAX, MDH2, MERTK, MET, MITF, RET, SDHA, SDHAF2, SDHB, SDHC, SDHD, TMEM127, VHL

Category: Benign neoplasm of aortic body and other paraganglia